IGLV3-25
Organism: Homo sapiens
Identifier: P01717
Protein name: Immunoglobulin lambda variable 3-25

Regulation collected from pathway and interaction resources:
1. FOXP3 (Forkhead box protein P3) regulates transcription of IGLV3-25 [HTRIdb; PMID 20554955]

Intercellular roles and location: cell surface, ecm, extracellular, plasma membrane, secreted